Organism: Homo sapiens
Source: HGNC, mainclass

Members (3):
CARNMT1, METTL18, METTL9

Category: 7BS protein histidine methyltransferases